Leukotriene A4
Homo sapiens, Comparative Toxicogenomics Database, MeSH D017572

Interactions in context:
- ALOX5 protein results in increased chemical synthesis of Leukotriene A4 (PMID 18295198)
- cyclohexene inhibits the reaction [LTA4H protein results in increased hydrolysis of Leukotriene A4] (PMID 2827578)
- LTA4H protein results in increased hydrolysis of Leukotriene A4 (PMID 2827578)
- Oxygen inhibits the reaction [LTA4H protein results in increased hydrolysis of Leukotriene A4] (PMID 2827578)
- Piperonyl Butoxide inhibits the reaction [LTA4H protein results in increased hydrolysis of Leukotriene A4] (PMID 2827578)
- propanethiol inhibits the reaction [LTA4H protein results in increased hydrolysis of Leukotriene A4] (PMID 2827578)

Effects on cell and tissue processes:
- Leukotriene A4 promotes the reaction [APP protein modified form results in decreased cellular metabolic process], in Neurons, Cell Line, Tumor (PMID 28721267)
- [Leukotriene A4 co-treated with Calcimycin] results in increased leukotriene B4 biosynthetic process, in Neutrophils (PMID 18096136)
